MNXR161231: Phospholipid: diacylglycerol acyltransferase (16:1(9Z)/20:5(5Z,8Z,11Z,14Z,17Z)/20:4(5Z,8Z,11Z,14Z))

Reaction: 1,2-Diacyl-sn-glycerol(16:1(9Z)/20:5(5Z,8Z,11Z,14Z,17Z)) + Phosphatidylcholine(18:0/20:4(5Z,8Z,11Z,14Z)) = 1-18:0-2-lysophosphatidylcholine + Triacylglycerol (16:1(9Z)/20:5(5Z,8Z,11Z,14Z,17Z)/20:4(5Z,8Z,11Z,14Z))
Not balanced or not checked.

The same reaction in each source database:
- BiGG PLDAGAT_HDE_EPA_ARA_PC_4_c (Phospholipid: diacylglycerol acyltransferase (16:1(9Z)/20:5(5Z,8Z,11Z,14Z,17Z)/20:4(5Z,8Z,11Z,14Z))): 1-18:0-2-lysophosphatidylcholine + Triacylglycerol (16:1(9Z)/20:5(5Z,8Z,11Z,14Z,17Z)/20:4(5Z,8Z,11Z,14Z)) = 1,2-Diacyl-sn-glycerol(16:1(9Z)/20:5(5Z,8Z,11Z,14Z,17Z)) + Phosphatidylcholine(18:0/20:4(5Z,8Z,11Z,14Z))
